Automatic matches of the figure's words to Homo sapiens gene names (unchecked): BAMBI, SMAD4, IFNG, CUL1, SKP1, LTBP1, RHOA, SMAD2, SMAD3, FST, NODAL

Caption: Kyoto Encyclopedia of Genes and Genomes and TGF-β signaling pathway with changes between adult facial fibroblasts and neonate fibroblasts denoted by color code. TGF-β family member binds to the type II receptor and recruits type I, whereby type II receptor phosphorylates and activates type I. The type I receptor, in turn, phosphorylates receptor-activated Smads (R-Smads: Smad1, Smad2, Smad3, Smad5 and Smad8). Once phosphorylated, R-Smads associate with the co-mediator smad, smad4 and the heteromeric complex then translocates into the nucleus. In the nucleus, smad complexes activate specific genes via cooperative interactions with other DNA-binding and coactivator (or co-repressor) proteins. TGF-β, transforming growth factor-β; Smad, SMAD family member.
Paper: Analysis of dermal fibroblasts isolated from neonatal and child cleft lip and adult skin: Developmental implications on reconstructive surgery. Veronika Živicová, et al. Int J Mol Med. 2017 Nov;40(5):1323-1334. PMC5627884, F9
Pathway figure: Kyoto Encyclopedia of Genes and Genomes and TGFB signaling pathway with changes between adult facial fibroblasts and neonate fibroblasts denoted by color code
